Flavoprotein pyridine nucleotide cytochrome reductase
Organism: Homo sapiens
Source: UniProt family, family

Members (5):
- CYB5R1, CYB5R2, CYB5R3, CYB5R4, CYB5RL